MNXR118740: tRNA(Phe) {7-[3-amino-3-(methoxycarbonyl)propyl]wyosine(37)-N}-methoxycarbonyltransferase

Reaction: S-adenosyl-L-homocysteine (MNXM1102167) + wybutosine37 in tRNAPhe (MNXM149219) + 2 H(+) (MNXM1) = S-adenosyl-L-methionine (MNXM1363767) + CO2 (MNXM13) + 7-[(3S)-4-methoxy-(3-amino-3-carboxypropyl)]-wyosine37 in tRNAPhe (MNXM728633)
Mass and charge balanced.
Compounds:
- S-adenosyl-L-homocysteine (MNXM1102167; chebi:57856), C14H20N6O5S, charge 0, SMILES NC1=NC=NC2=C1N=CN2[C@@H]1O[C@H](CSCC[C@H]([NH3+])C(=O)[O-])[C@@H](O)[C@H]1O
- wybutosine37 in tRNAPhe (MNXM149219; metacycM:tRNAPhe-wybutosine), C21H26N6O15P2*2, charge -2, SMILES [*]OP(=O)([O-])OC[C@H]1O[C@@H](N2C=NC3=C2N(C)C2=NC(C)=C(CC[C@H](NC(=O)OC)C(=O)OC)N2C3=O)[C@H](O)[C@@H]1OP(=O)([O-])O[*]
- H(+) (MNXM1; mnx:PROTON), H, charge 1, SMILES [H+]
- S-adenosyl-L-methionine (MNXM1363767; chebi:59789), C15H23N6O5S, charge 1, SMILES C[S+](CC[C@H]([NH3+])C(=O)[O-])C[C@H]1O[C@@H](N2C=NC3=C2N=CN=C3N)[C@H](O)[C@@H]1O
- CO2 (MNXM13; chebi:16526), CO2, charge 0, SMILES O=C=O
- 7-[(3S)-4-methoxy-(3-amino-3-carboxypropyl)]-wyosine37 in tRNAPhe (MNXM728633; metacycM:yW-58), C19H25N6O13P2*2, charge -1, SMILES [*]OP(=O)([O-])OC[C@H]1O[C@@H](N2C=NC3=C2N(C)C2=NC(C)=C(CC[C@H]([NH3+])C(=O)OC)N2C3=O)[C@H](O)[C@@H]1OP(=O)([O-])O[*]
EC numbers: 2.3.1.231 (tRNA(Phe) {7-[3-amino-3-(methoxycarbonyl)propyl]wyosine(37)-N}-methoxycarbonyltransferase)

The same reaction in each source database:
- MetaCyc RXN-14520: S-adenosyl-L-methionine + 7-[(3S)-4-methoxy-(3-amino-3-carboxypropyl)]-wyosine37 in tRNAPhe + CO2 => wybutosine37 in tRNAPhe + S-adenosyl-L-homocysteine + 2 H+
- ModelSEED rxn40525: CO2 + S-Adenosyl-L-methionine + yW-58 = S-Adenosyl-homocysteine + 2 H+ + tRNAPhe-wybutosine
